Regulator: AMG-208
Type: chemical
Organism: Homo sapiens
Identifier: CHEBI:90626

Targets:
AMG-208 (chemical) down-regulates MET by chemical inhibition. Other